adenine and adenosine salvage I

Organisms with evidence: Halobacterium salinarum, Homo sapiens, Mycoplasma pneumoniae M129
Source: MetaCyc

Identifier: P121-PWY
Synonyms: purine salvage; salvage pathway of adenosine nucleosides; adenosine nucleosides salvage I
Pathway class: Adenine and Adenosine Salvage
Part of: superpathway of purine nucleotide salvage
Linked pathways: adenosine -> adenosine nucleotides degradation II
Expected taxonomic range: Opisthokonta; Bacteria; Archaea
References: PMID 412851

Summary:
Adenosine nucleotides can be synthesized de novo. In that route AMP (AMP) is synthesized via IMP (IMP) and adenylo-succinate, which is converted to AMP by the action of adenylosuccinate lyase (see superpathway of adenosine nucleotides de novo biosynthesis II). Note that the free base adenine or the ribonucleoside adenosine are not produced via the de novo pathway.

Many organisms can also recycle adenosine nucleotides by a combination of degradation and salvage pathways. The degradation pathways are responsible for the conversion of the nucleotides to the nucleoside ( adenosine) and free base form ( adenine), and further degradation to compounds that can be catabolized to basic building blocks (for example, see adenosine nucleotides degradation II).

However, both adenosine and adenine can be salvaged by certain enzymes, and be converted back to nucleotide form.

The enzyme purine phosphorylase (DeoD) (EC 2.4.2.1) cleaves adenosine to adenine and α-D-ribose-1-phosphate, while a second enzyme, such as adenine phosphoribosyltransferase, can utilize 5-phospho-α-D-ribose 1-diphosphate to convert the free base to the mononucleotide AMP.

Other routes from adenosine to AMP are described in adenine and adenosine salvage II and adenine and adenosine salvage VI.

Either of these routes enables the organism to salvage the degradation products of adenosine nucleotides, and recycle them back to nucleotide form.

Reaction steps:
1. adenosine + phosphate <=> adenine + α-D-ribose-1-phosphate (EC 2.4.2.1; ADENPHOSPHOR-RXN)
   enzyme: adenosine phosphorylase [Escherichia coli], encoded by deoD (b4384), ppnP (b0391); located in cytosol
   enzyme: adenosine phosphorylase [Thermococcus kodakarensis], encoded by pnp (TK1895)
2. adenine + 5-phospho-α-D-ribose 1-diphosphate => AMP + diphosphate (EC 2.4.2.7; ADENPRIBOSYLTRAN-RXN)
   enzyme: adenine phosphoribosyltransferase [Arabidopsis thaliana], encoded by APT1 (At1g27450); located in cytosol
   enzyme: adenine phosphoribosyltransferase [Sinorhizobium meliloti], encoded by apt (R02360)
   enzyme: adenine phosphoribosyltransferase [Saccharomyces cerevisiae], encoded by APT1 (YML022W)
   enzyme: adenine phosphoribosyltransferase [Escherichia coli], encoded by apt (b0469); cofactors: Mg2+; inhibited by ppGpp, dAMP, dATP, a ribonucleoside triphosphate (competitive), ATP, AMP (competitive), diphosphate (allosteric), Mg2+ (competitive), dADP, Ca2+; located in cytosol
   enzyme: adenine phosphoribosyltransferase, gene not recorded (protein adenine-guanine phosphoribosyltransferase)

Genes (5): deoD, ppnP, pnp, APT1, apt
